HMG2 (SGD:S000004442)
Organism: Saccharomyces cerevisiae S288C
Type: Gene Ontology causal activity model

Annotated activities:
- HMG2 has hydroxymethylglutaryl-CoA reductase (NADPH) activity [genetic interaction: PMID 2828155]
- HMG2 acts in ergosterol biosynthetic process [sequence alignment: PMID 3526336]
Other statements:
- HMG2 (located in endoplasmic reticulum membrane) [direct assay: PMID 8744950]
- HMG2 (located in endoplasmic reticulum) [high throughput direct assay: PMID 26928762]
- HMG2 (located in nuclear envelope) [direct assay: PMID 8744950]
- HMG2 (located in nuclear periphery) [high throughput direct assay: PMID 22842922]
- HMG2 (part of proteasome complex) [physical interaction: PMID 27226596]